Complex: SUMO activating enzyme complex, SAE1-UBA2
Organism: Homo sapiens
Complex Portal accession: CPX-2161
Also called: SUMO E1 activating enzyme complex; SAE1-SAE2 complex
Assembly: Heterodimer

An E1 ligase for SUMO1 (P63165-pro_0000035939), SUMO2 (P61956-pro_0000035949), SUMO3 (P55854-pro_0000035957), and probably SUMO4 (Q6eeV6-pro_0000042710). It mediates ATP-dependent activation of SUMO proteins followed by formation of a thioester bond between a SUMO protein and a conserved active site cysteine residue on UBA2/SAE2. SUMOylation of UBA2 on three Lys residues on the bipartite nuclear localization sequence (NLS) and two Lys residues outside of but adjacent to the NLS catalyzed by Ubc9 is required for nuclear retention on the complex.

Gene Ontology: SUMO activating enzyme activity (GO:0019948); ATP binding (GO:0005524); SUMO binding (GO:0032183); SUMO activating enzyme complex (GO:0031510)

Components:
SAE1 (SUMO-activating enzyme subunit 1, UniProt Q9UBE0), 1 copy
UBA2 (SUMO-activating enzyme subunit 2, UniProt Q9UBT2), 1 copy

Disease: Production of auto-antibodies to SAE has been linked to dermatomyositis idiopathic inflammatory myopathy. Anti-SAE positive patients have mainly skin and muscle manifestations while dysphagia, interstitial lung disease, arthritis and constitutional symptoms are absent.
EC: 6.3.2
Reactome: R-HSA-2990843
PDB structures: 1y8q
ChEMBL targets: CHEMBL2095174
Evidence: physical interaction evidence used in manual assertion (ECO:0000353); intact:EBI-1037062
References: PMID 19352404